MNXR194119: 8-amino-7-oxononanoate carboxylating dehydrogenase

Reaction: (S)-2-amino-6-oxohexanoyl-[protein] + (7R,8S)-8-amino-7-(carboxyamino)nonanoate = L-lysyl-[protein] + CO2 + (8S)-8-amino-7-oxononanoate
Not balanced or not checked.
Compounds:
- (S)-2-amino-6-oxohexanoyl-[protein] (MNXM1090472; rheaG:12448)
- (7R,8S)-8-amino-7-(carboxyamino)nonanoate (MNXM1114753; chebi:149470), C10H19N2O4, charge -1, SMILES C[C@H]([NH3+])[C@@H](CCCCCC(=O)[O-])NC(=O)[O-]
- L-lysyl-[protein] (MNXM1091310; rheaG:9752)
- CO2 (MNXM13; chebi:16526), CO2, charge 0, SMILES O=C=O
- (8S)-8-amino-7-oxononanoate (MNXM726864; chebi:149468), C9H17NO3, charge 0, SMILES C[C@H]([NH3+])C(=O)CCCCCC(=O)[O-]
EC numbers: 2.6.1.121 (8-amino-7-oxononanoate carboxylating dehydrogenase)

The same reaction in each source database:
- Rhea 63660: (8S)-8-amino-7-oxononanoate + L-lysyl-[protein] + CO2 = (7R,8S)-8-amino-7-(carboxyamino)nonanoate + (S)-2-amino-6-oxohexanoyl-[protein] + 2 H(+)
